diethyl phthalate (part 2 of 7)
Mus musculus, Comparative Toxicogenomics Database, MeSH C007379

- [diethyl phthalate co-treated with Diethylhexyl Phthalate co-treated with diisononyl phthalate co-treated with Dibutyl Phthalate co-treated with diisobutyl phthalate co-treated with butylbenzyl phthalate] results in increased expression of CCN1 mRNA (PMID 40323316)
- [diethyl phthalate co-treated with Diethylhexyl Phthalate co-treated with diisononyl phthalate co-treated with Dibutyl Phthalate co-treated with diisobutyl phthalate co-treated with butylbenzyl phthalate] affects the expression of CCN4 mRNA (PMID 39150890)
- [diethyl phthalate co-treated with Dibutyl Phthalate co-treated with diisobutyl phthalate co-treated with Diethylhexyl Phthalate co-treated with butylbenzyl phthalate co-treated with diisononyl phthalate] results in decreased expression of CCND2 mRNA (PMID 39947446)
- [diethyl phthalate co-treated with Diethylhexyl Phthalate co-treated with Dibutyl Phthalate co-treated with diisononyl phthalate co-treated with diisobutyl phthalate co-treated with butylbenzyl phthalate] results in decreased expression of CCND2 mRNA (PMID 28013214)
- [diethyl phthalate co-treated with Diethylhexyl Phthalate co-treated with diisononyl phthalate co-treated with Dibutyl Phthalate co-treated with diisobutyl phthalate co-treated with butylbenzyl phthalate] results in increased expression of CD36 mRNA (PMID 39150890)
- [diethyl phthalate co-treated with Diethylhexyl Phthalate co-treated with Dibutyl Phthalate co-treated with diisobutyl phthalate co-treated with diisononyl phthalate co-treated with butylbenzyl phthalate] results in decreased secretion of CD93 protein (PMID 38954831)
- [diethyl phthalate co-treated with Diethylhexyl Phthalate co-treated with diisononyl phthalate co-treated with Dibutyl Phthalate co-treated with diisobutyl phthalate co-treated with butylbenzyl phthalate] affects the expression of CD93 mRNA (PMID 39150890)
- [bisphenol A co-treated with Diethylhexyl Phthalate co-treated with diethyl phthalate co-treated with diisononyl phthalate co-treated with di-n-octyl phthalate co-treated with Dibutyl Phthalate co-treated with butylbenzyl phthalate co-treated with diisodecyl phthalate] results in decreased expression of CDH1 protein (PMID 37364641)
- [diethyl phthalate co-treated with Diethylhexyl Phthalate co-treated with diisononyl phthalate co-treated with Dibutyl Phthalate co-treated with diisobutyl phthalate co-treated with butylbenzyl phthalate] affects the expression of CDHR1 mRNA (PMID 39150890)
- [diethyl phthalate co-treated with Diethylhexyl Phthalate co-treated with diisononyl phthalate co-treated with Dibutyl Phthalate co-treated with diisobutyl phthalate co-treated with butylbenzyl phthalate] affects the expression of CDK5R1 mRNA (PMID 39150890)
- [diethyl phthalate co-treated with Dibutyl Phthalate co-treated with diisobutyl phthalate co-treated with Diethylhexyl Phthalate co-treated with butylbenzyl phthalate co-treated with diisononyl phthalate] results in decreased expression of CDKN1A mRNA (PMID 39947446)
- [diethyl phthalate co-treated with Diethylhexyl Phthalate co-treated with Dibutyl Phthalate co-treated with diisononyl phthalate co-treated with diisobutyl phthalate co-treated with butylbenzyl phthalate] inhibits the reaction [CGA protein results in increased expression of CDKN1A mRNA] (PMID 33316053)
- [diethyl phthalate co-treated with Dibutyl Phthalate co-treated with Diethylhexyl Phthalate co-treated with butylbenzyl phthalate co-treated with diisobutyl phthalate co-treated with diisononyl phthalate] results in decreased expression of CDKN1B mRNA (PMID 37839492)
- [diethyl phthalate co-treated with Diethylhexyl Phthalate co-treated with diisononyl phthalate co-treated with Dibutyl Phthalate co-treated with diisobutyl phthalate co-treated with butylbenzyl phthalate] affects the expression of CDKN1C mRNA (PMID 39150890)
- [diethyl phthalate co-treated with Diethylhexyl Phthalate co-treated with Dibutyl Phthalate co-treated with diisononyl phthalate co-treated with diisobutyl phthalate co-treated with butylbenzyl phthalate] results in increased expression of CDKN2A mRNA (PMID 28013214)
- [diethyl phthalate co-treated with Diethylhexyl Phthalate co-treated with diisononyl phthalate co-treated with Dibutyl Phthalate co-treated with diisobutyl phthalate co-treated with butylbenzyl phthalate] affects the expression of CDO1 mRNA (PMID 39150890)
- [diethyl phthalate co-treated with Dibutyl Phthalate co-treated with diisobutyl phthalate co-treated with Diethylhexyl Phthalate co-treated with butylbenzyl phthalate co-treated with diisononyl phthalate] results in increased expression of CEBPA mRNA (PMID 37021957)
- [diethyl phthalate co-treated with Diethylhexyl Phthalate co-treated with diisononyl phthalate co-treated with Dibutyl Phthalate co-treated with diisobutyl phthalate co-treated with butylbenzyl phthalate] affects the expression of CENPM mRNA (PMID 39150890)
- [diethyl phthalate co-treated with Diethylhexyl Phthalate co-treated with diisononyl phthalate co-treated with Dibutyl Phthalate co-treated with diisobutyl phthalate co-treated with butylbenzyl phthalate] affects the expression of CERK mRNA (PMID 39150890)
- [diethyl phthalate co-treated with Diethylhexyl Phthalate co-treated with diisononyl phthalate co-treated with Dibutyl Phthalate co-treated with diisobutyl phthalate co-treated with butylbenzyl phthalate] affects the expression of CFAP299 mRNA (PMID 39150890)
- [diethyl phthalate co-treated with Diethylhexyl Phthalate co-treated with Dibutyl Phthalate co-treated with diisononyl phthalate co-treated with diisobutyl phthalate co-treated with butylbenzyl phthalate] affects the reaction [CGA protein results in increased expression of EDN2 mRNA] (PMID 33316053)
- [diethyl phthalate co-treated with Diethylhexyl Phthalate co-treated with Dibutyl Phthalate co-treated with diisononyl phthalate co-treated with diisobutyl phthalate co-treated with butylbenzyl phthalate] affects the reaction [CGA protein results in increased expression of MMP9 mRNA] (PMID 33316053)
- [diethyl phthalate co-treated with Diethylhexyl Phthalate co-treated with Dibutyl Phthalate co-treated with diisononyl phthalate co-treated with diisobutyl phthalate co-treated with butylbenzyl phthalate] affects the reaction [CGA protein results in increased expression of PGR mRNA] (PMID 33316053)
- [diethyl phthalate co-treated with Diethylhexyl Phthalate co-treated with Dibutyl Phthalate co-treated with diisononyl phthalate co-treated with diisobutyl phthalate co-treated with butylbenzyl phthalate] affects the reaction [CGA protein results in increased expression of PLAT mRNA] (PMID 33316053)
- [diethyl phthalate co-treated with Diethylhexyl Phthalate co-treated with Dibutyl Phthalate co-treated with diisononyl phthalate co-treated with diisobutyl phthalate co-treated with butylbenzyl phthalate] inhibits the reaction [CGA protein results in increased expression of IL6 mRNA] (PMID 33316053)
- [diethyl phthalate co-treated with Diethylhexyl Phthalate co-treated with Dibutyl Phthalate co-treated with diisononyl phthalate co-treated with diisobutyl phthalate co-treated with butylbenzyl phthalate] inhibits the reaction [CGA protein results in increased expression of PTGS2 mRNA] (PMID 33316053)
- [diethyl phthalate co-treated with Diethylhexyl Phthalate co-treated with Dibutyl Phthalate co-treated with diisononyl phthalate co-treated with diisobutyl phthalate co-treated with butylbenzyl phthalate] inhibits the reaction [CGA protein results in increased expression of SERPINB2 mRNA] (PMID 33316053)
- [diethyl phthalate co-treated with Diethylhexyl Phthalate co-treated with Dibutyl Phthalate co-treated with diisononyl phthalate co-treated with diisobutyl phthalate co-treated with butylbenzyl phthalate] inhibits the reaction [CGA protein results in increased expression of SERPINE1 mRNA] (PMID 33316053)
- [diethyl phthalate co-treated with Diethylhexyl Phthalate co-treated with Dibutyl Phthalate co-treated with diisononyl phthalate co-treated with diisobutyl phthalate co-treated with butylbenzyl phthalate] inhibits the reaction [CGA protein results in increased expression of TIMP1 mRNA] (PMID 33316053)
- [diethyl phthalate co-treated with Diethylhexyl Phthalate co-treated with Dibutyl Phthalate co-treated with diisononyl phthalate co-treated with diisobutyl phthalate co-treated with butylbenzyl phthalate] inhibits the reaction [CGA protein results in increased expression of WNT4 mRNA] (PMID 33316053)
- [diethyl phthalate co-treated with Diethylhexyl Phthalate co-treated with Dibutyl Phthalate co-treated with diisononyl phthalate co-treated with diisobutyl phthalate co-treated with butylbenzyl phthalate] promotes the reaction [CGA protein results in increased expression of MMP14 mRNA] (PMID 33316053)
- [diethyl phthalate co-treated with Diethylhexyl Phthalate co-treated with Dibutyl Phthalate co-treated with diisononyl phthalate co-treated with diisobutyl phthalate co-treated with butylbenzyl phthalate] promotes the reaction [CGA protein results in increased expression of MMP16 mRNA] (PMID 33316053)
- [diethyl phthalate co-treated with Diethylhexyl Phthalate co-treated with Dibutyl Phthalate co-treated with diisononyl phthalate co-treated with diisobutyl phthalate co-treated with butylbenzyl phthalate] promotes the reaction [CGA protein results in increased expression of SLCO2A1 mRNA] (PMID 33316053)
- [diethyl phthalate co-treated with Diethylhexyl Phthalate co-treated with diisononyl phthalate co-treated with Dibutyl Phthalate co-treated with diisobutyl phthalate co-treated with butylbenzyl phthalate] affects the expression of CLIP3 mRNA (PMID 39150890)
- [diethyl phthalate co-treated with Diethylhexyl Phthalate co-treated with diisononyl phthalate co-treated with Dibutyl Phthalate co-treated with diisobutyl phthalate co-treated with butylbenzyl phthalate] affects the expression of CMAH mRNA (PMID 39150890)
- [diethyl phthalate co-treated with Diethylhexyl Phthalate co-treated with diisononyl phthalate co-treated with Dibutyl Phthalate co-treated with diisobutyl phthalate co-treated with butylbenzyl phthalate] affects the expression of CMBL mRNA (PMID 39150890)
- [diethyl phthalate co-treated with Diethylhexyl Phthalate co-treated with diisononyl phthalate co-treated with Dibutyl Phthalate co-treated with diisobutyl phthalate co-treated with butylbenzyl phthalate] affects the expression of CNTN2 mRNA (PMID 39150890)
- [diethyl phthalate co-treated with Diethylhexyl Phthalate co-treated with diisononyl phthalate co-treated with Dibutyl Phthalate co-treated with diisobutyl phthalate co-treated with butylbenzyl phthalate] affects the expression of CNTNAP2 mRNA (PMID 39150890)
- [diethyl phthalate co-treated with Diethylhexyl Phthalate co-treated with diisononyl phthalate co-treated with Dibutyl Phthalate co-treated with diisobutyl phthalate co-treated with butylbenzyl phthalate] affects the expression of COL10A1 mRNA (PMID 39150890)
- [diethyl phthalate co-treated with Diethylhexyl Phthalate co-treated with Dibutyl Phthalate co-treated with diisobutyl phthalate co-treated with diisononyl phthalate co-treated with butylbenzyl phthalate] results in decreased secretion of COL18A1 protein (PMID 38954831)
- [diethyl phthalate co-treated with Diethylhexyl Phthalate co-treated with diisononyl phthalate co-treated with Dibutyl Phthalate co-treated with diisobutyl phthalate co-treated with butylbenzyl phthalate] affects the expression of COL1A1 mRNA (PMID 39150890)
- [diethyl phthalate co-treated with Diethylhexyl Phthalate co-treated with diisononyl phthalate co-treated with Dibutyl Phthalate co-treated with diisobutyl phthalate co-treated with butylbenzyl phthalate] affects the expression of COL3A1 mRNA (PMID 39150890)
- [diethyl phthalate co-treated with Diethylhexyl Phthalate co-treated with diisononyl phthalate co-treated with Dibutyl Phthalate co-treated with diisobutyl phthalate co-treated with butylbenzyl phthalate] affects the expression of COL6A1 mRNA (PMID 39150890)
- [diethyl phthalate co-treated with Diethylhexyl Phthalate co-treated with diisononyl phthalate co-treated with Dibutyl Phthalate co-treated with diisobutyl phthalate co-treated with butylbenzyl phthalate] affects the expression of COL6A2 mRNA (PMID 39150890)
- [diethyl phthalate co-treated with Diethylhexyl Phthalate co-treated with diisononyl phthalate co-treated with Dibutyl Phthalate co-treated with diisobutyl phthalate co-treated with butylbenzyl phthalate] affects the expression of COL8A1 mRNA (PMID 39150890)
- [diethyl phthalate co-treated with Diethylhexyl Phthalate co-treated with diisononyl phthalate co-treated with Dibutyl Phthalate co-treated with diisobutyl phthalate co-treated with butylbenzyl phthalate] affects the expression of COMT mRNA (PMID 39150890)
- [diethyl phthalate co-treated with Diethylhexyl Phthalate co-treated with diisononyl phthalate co-treated with Dibutyl Phthalate co-treated with diisobutyl phthalate co-treated with butylbenzyl phthalate] affects the expression of CPNE8 mRNA (PMID 39150890)
- [bisphenol A co-treated with Diethylhexyl Phthalate co-treated with Dibutyl Phthalate co-treated with butylbenzyl phthalate co-treated with diethyl phthalate co-treated with di-n-octyl phthalate co-treated with diisodecyl phthalate co-treated with diisononyl phthalate] results in decreased expression of CPT1A mRNA (PMID 35739755)
- [bisphenol A co-treated with Diethylhexyl Phthalate co-treated with Dibutyl Phthalate co-treated with butylbenzyl phthalate co-treated with diethyl phthalate co-treated with di-n-octyl phthalate co-treated with diisodecyl phthalate co-treated with diisononyl phthalate] results in decreased expression of CPT1B mRNA (PMID 35739755)
- [bisphenol A co-treated with Diethylhexyl Phthalate co-treated with Dibutyl Phthalate co-treated with butylbenzyl phthalate co-treated with diethyl phthalate co-treated with di-n-octyl phthalate co-treated with diisodecyl phthalate co-treated with diisononyl phthalate] results in decreased expression of CPT2 mRNA (PMID 35739755)
- [diethyl phthalate co-treated with Diethylhexyl Phthalate co-treated with diisononyl phthalate co-treated with Dibutyl Phthalate co-treated with diisobutyl phthalate co-treated with butylbenzyl phthalate] affects the expression of CPZ mRNA (PMID 39150890)
- [diethyl phthalate co-treated with Diethylhexyl Phthalate co-treated with diisononyl phthalate co-treated with Dibutyl Phthalate co-treated with diisobutyl phthalate co-treated with butylbenzyl phthalate] affects the expression of CREG1 mRNA (PMID 39150890)
- [diethyl phthalate co-treated with Dibutyl Phthalate co-treated with butylbenzyl phthalate co-treated with diisodecyl phthalate co-treated with bis(2-propylheptyl)phthalate co-treated with bisphenol A co-treated with 3,5,6-trichloro-2-pyridinol co-treated with 3-phenoxybenzoic acid co-treated with Dichlorodiphenyl Dichloroethylene] results in increased expression of CRH mRNA (PMID 32518293)
- [diethyl phthalate co-treated with Dibutyl Phthalate co-treated with butylbenzyl phthalate co-treated with diisodecyl phthalate co-treated with bis(2-propylheptyl)phthalate co-treated with bisphenol A co-treated with 3,5,6-trichloro-2-pyridinol co-treated with 3-phenoxybenzoic acid co-treated with Dichlorodiphenyl Dichloroethylene] results in decreased expression of CRHR1 mRNA (PMID 32518293)
- [diethyl phthalate co-treated with Diethylhexyl Phthalate co-treated with Dibutyl Phthalate co-treated with diisobutyl phthalate co-treated with diisononyl phthalate co-treated with butylbenzyl phthalate] results in increased expression of CRP protein (PMID 38954831)
- [diethyl phthalate co-treated with Diethylhexyl Phthalate co-treated with Dibutyl Phthalate co-treated with diisobutyl phthalate co-treated with diisononyl phthalate co-treated with butylbenzyl phthalate] affects the expression of and affects the secretion of CSF1 protein (PMID 38954831)
- [diethyl phthalate co-treated with Diethylhexyl Phthalate co-treated with diisononyl phthalate co-treated with Dibutyl Phthalate co-treated with diisobutyl phthalate co-treated with butylbenzyl phthalate] affects the expression of CSRNP1 mRNA (PMID 39150890)
- [diethyl phthalate co-treated with Diethylhexyl Phthalate co-treated with diisononyl phthalate co-treated with Dibutyl Phthalate co-treated with diisobutyl phthalate co-treated with butylbenzyl phthalate] results in increased phosphorylation of CTNNB1 protein (PMID 40323316)
- [bisphenol A co-treated with Diethylhexyl Phthalate co-treated with Dibutyl Phthalate co-treated with butylbenzyl phthalate co-treated with diethyl phthalate co-treated with di-n-octyl phthalate co-treated with diisodecyl phthalate co-treated with diisononyl phthalate] results in increased expression of CXCL1 mRNA (PMID 35739755)
- [diethyl phthalate co-treated with Diethylhexyl Phthalate co-treated with Dibutyl Phthalate co-treated with diisobutyl phthalate co-treated with diisononyl phthalate co-treated with butylbenzyl phthalate] affects the expression of and affects the secretion of CXCL12 protein (PMID 38954831)
- [diethyl phthalate co-treated with Diethylhexyl Phthalate co-treated with Dibutyl Phthalate co-treated with diisobutyl phthalate co-treated with diisononyl phthalate co-treated with butylbenzyl phthalate] affects the expression of and affects the secretion of CXCL13 protein (PMID 38954831)
- [diethyl phthalate co-treated with Diethylhexyl Phthalate co-treated with diisononyl phthalate co-treated with Dibutyl Phthalate co-treated with diisobutyl phthalate co-treated with butylbenzyl phthalate] affects the expression of CXCL5 mRNA (PMID 39150890)
- [diethyl phthalate co-treated with Diethylhexyl Phthalate co-treated with diisononyl phthalate co-treated with Dibutyl Phthalate co-treated with diisobutyl phthalate co-treated with butylbenzyl phthalate] affects the expression of CYB5A mRNA (PMID 39150890)
- [bisphenol A co-treated with Diethylhexyl Phthalate co-treated with Dibutyl Phthalate co-treated with butylbenzyl phthalate co-treated with diethyl phthalate co-treated with di-n-octyl phthalate co-treated with diisodecyl phthalate co-treated with diisononyl phthalate] results in increased expression of CYBA mRNA (PMID 35739755)
- [bisphenol A co-treated with Diethylhexyl Phthalate co-treated with Dibutyl Phthalate co-treated with butylbenzyl phthalate co-treated with diethyl phthalate co-treated with di-n-octyl phthalate co-treated with diisodecyl phthalate co-treated with diisononyl phthalate] results in increased expression of CYBB mRNA (PMID 35739755)
- [bisphenol A co-treated with Diethylhexyl Phthalate co-treated with Dibutyl Phthalate co-treated with butylbenzyl phthalate co-treated with diethyl phthalate co-treated with di-n-octyl phthalate co-treated with diisodecyl phthalate co-treated with diisononyl phthalate] results in increased expression of CYCS protein (PMID 35739755)
- [Diethylhexyl Phthalate co-treated with Dibutyl Phthalate co-treated with diethyl phthalate co-treated with diisobutyl phthalate co-treated with butylbenzyl phthalate co-treated with diisononyl phthalate] results in decreased expression of CYP11A1 mRNA (PMID 30802670)
- [Diethylhexyl Phthalate co-treated with diethyl phthalate co-treated with Dibutyl Phthalate co-treated with butylbenzyl phthalate co-treated with diisononyl phthalate co-treated with diisobutyl phthalate] results in decreased expression of CYP11A1 mRNA (PMID 34597818)
- [diethyl phthalate co-treated with Dibutyl Phthalate co-treated with butylbenzyl phthalate co-treated with diisodecyl phthalate co-treated with bis(2-propylheptyl)phthalate co-treated with bisphenol A co-treated with 3,5,6-trichloro-2-pyridinol co-treated with 3-phenoxybenzoic acid co-treated with Dichlorodiphenyl Dichloroethylene] results in decreased expression of CYP11A1 mRNA (PMID 32518293)
- [diethyl phthalate co-treated with Dibutyl Phthalate co-treated with diisobutyl phthalate co-treated with Diethylhexyl Phthalate co-treated with butylbenzyl phthalate co-treated with diisononyl phthalate] results in decreased expression of CYP11A1 mRNA (PMID 39947446)
- [diethyl phthalate co-treated with Diethylhexyl Phthalate co-treated with Dibutyl Phthalate co-treated with diisononyl phthalate co-treated with diisobutyl phthalate co-treated with butylbenzyl phthalate] results in decreased expression of CYP11A1 mRNA (PMID 28013214)
- [diethyl phthalate co-treated with Diethylhexyl Phthalate co-treated with diisononyl phthalate co-treated with Dibutyl Phthalate co-treated with diisobutyl phthalate co-treated with butylbenzyl phthalate] results in decreased expression of CYP11A1 mRNA (PMID 39150890)
- [dimethyl phthalate co-treated with diethyl phthalate co-treated with Dibutyl Phthalate co-treated with butylbenzyl phthalate co-treated with Diethylhexyl Phthalate] results in decreased expression of CYP11A1 mRNA (PMID 35739735)
- [diethyl phthalate co-treated with Dibutyl Phthalate co-treated with butylbenzyl phthalate co-treated with diisodecyl phthalate co-treated with bis(2-propylheptyl)phthalate co-treated with bisphenol A co-treated with 3,5,6-trichloro-2-pyridinol co-treated with 3-phenoxybenzoic acid co-treated with Dichlorodiphenyl Dichloroethylene] results in decreased expression of CYP11B1 mRNA (PMID 32518293)
- [Diethylhexyl Phthalate co-treated with Dibutyl Phthalate co-treated with diethyl phthalate co-treated with diisobutyl phthalate co-treated with butylbenzyl phthalate co-treated with diisononyl phthalate] results in decreased expression of CYP17A1 mRNA (PMID 30802670)
- [Diethylhexyl Phthalate co-treated with diethyl phthalate co-treated with Dibutyl Phthalate co-treated with butylbenzyl phthalate co-treated with diisononyl phthalate co-treated with diisobutyl phthalate] results in decreased expression of CYP19A1 mRNA (PMID 34597818)
- [diethyl phthalate co-treated with Diethylhexyl Phthalate co-treated with Dibutyl Phthalate co-treated with diisononyl phthalate co-treated with diisobutyl phthalate co-treated with butylbenzyl phthalate] results in decreased expression of CYP19A1 mRNA (PMID 28013214)
- [diethyl phthalate co-treated with Diethylhexyl Phthalate co-treated with diisononyl phthalate co-treated with Dibutyl Phthalate co-treated with diisobutyl phthalate co-treated with butylbenzyl phthalate] affects the expression of CYP26B1 mRNA (PMID 39150890)
- [diethyl phthalate co-treated with Diethylhexyl Phthalate co-treated with diisononyl phthalate co-treated with Dibutyl Phthalate co-treated with diisobutyl phthalate co-treated with butylbenzyl phthalate] affects the expression of CYP2F2 mRNA (PMID 39150890)
- [diethyl phthalate co-treated with Diethylhexyl Phthalate co-treated with diisononyl phthalate co-treated with Dibutyl Phthalate co-treated with diisobutyl phthalate co-treated with butylbenzyl phthalate] affects the expression of D16ERTD472E mRNA (PMID 39150890)
- [diethyl phthalate co-treated with Diethylhexyl Phthalate co-treated with diisononyl phthalate co-treated with Dibutyl Phthalate co-treated with diisobutyl phthalate co-treated with butylbenzyl phthalate] affects the expression of DANCR mRNA (PMID 39150890)
- [diethyl phthalate co-treated with Diethylhexyl Phthalate co-treated with diisononyl phthalate co-treated with Dibutyl Phthalate co-treated with diisobutyl phthalate co-treated with butylbenzyl phthalate] affects the expression of DCAF12L1 mRNA (PMID 39150890)
- [bisphenol A co-treated with Diethylhexyl Phthalate co-treated with diethyl phthalate co-treated with diisononyl phthalate co-treated with di-n-octyl phthalate co-treated with Dibutyl Phthalate co-treated with butylbenzyl phthalate co-treated with diisodecyl phthalate] results in increased expression of DDIT3 mRNA (PMID 37364641)
- [diethyl phthalate co-treated with Diethylhexyl Phthalate co-treated with diisononyl phthalate co-treated with Dibutyl Phthalate co-treated with diisobutyl phthalate co-treated with butylbenzyl phthalate] affects the expression of DDIT4L mRNA (PMID 39150890)
- [diethyl phthalate co-treated with Diethylhexyl Phthalate co-treated with diisononyl phthalate co-treated with Dibutyl Phthalate co-treated with diisobutyl phthalate co-treated with butylbenzyl phthalate] affects the expression of DGKB mRNA (PMID 39150890)
- [diethyl phthalate co-treated with Diethylhexyl Phthalate co-treated with diisononyl phthalate co-treated with Dibutyl Phthalate co-treated with diisobutyl phthalate co-treated with butylbenzyl phthalate] affects the expression of DGLUCY mRNA (PMID 39150890)
- [diethyl phthalate co-treated with Diethylhexyl Phthalate co-treated with diisononyl phthalate co-treated with Dibutyl Phthalate co-treated with diisobutyl phthalate co-treated with butylbenzyl phthalate] affects the expression of DHRS3 mRNA (PMID 39150890)
- [diethyl phthalate co-treated with Diethylhexyl Phthalate co-treated with diisononyl phthalate co-treated with Dibutyl Phthalate co-treated with diisobutyl phthalate co-treated with butylbenzyl phthalate] affects the expression of DKK2 mRNA (PMID 39150890)
- [diethyl phthalate co-treated with Diethylhexyl Phthalate co-treated with diisononyl phthalate co-treated with Dibutyl Phthalate co-treated with diisobutyl phthalate co-treated with butylbenzyl phthalate] affects the expression of DNER mRNA (PMID 39150890)
- [diethyl phthalate co-treated with Diethylhexyl Phthalate co-treated with diisononyl phthalate co-treated with Dibutyl Phthalate co-treated with diisobutyl phthalate co-treated with butylbenzyl phthalate] affects the expression of DPYSL3 mRNA (PMID 39150890)
- [diethyl phthalate co-treated with Diethylhexyl Phthalate co-treated with diisononyl phthalate co-treated with Dibutyl Phthalate co-treated with diisobutyl phthalate co-treated with butylbenzyl phthalate] affects the expression of DRD4 mRNA (PMID 39150890)
- [diethyl phthalate co-treated with Diethylhexyl Phthalate co-treated with diisononyl phthalate co-treated with Dibutyl Phthalate co-treated with diisobutyl phthalate co-treated with butylbenzyl phthalate] affects the expression of DUSP4 mRNA (PMID 39150890)
- [diethyl phthalate co-treated with Diethylhexyl Phthalate co-treated with diisononyl phthalate co-treated with Dibutyl Phthalate co-treated with diisobutyl phthalate co-treated with butylbenzyl phthalate] affects the expression of EGR1 mRNA (PMID 39150890)
- [diethyl phthalate co-treated with Diethylhexyl Phthalate co-treated with diisononyl phthalate co-treated with Dibutyl Phthalate co-treated with diisobutyl phthalate co-treated with butylbenzyl phthalate] affects the expression of ELAVL2 mRNA (PMID 39150890)
- [diethyl phthalate co-treated with Diethylhexyl Phthalate co-treated with diisononyl phthalate co-treated with Dibutyl Phthalate co-treated with diisobutyl phthalate co-treated with butylbenzyl phthalate] affects the expression of EMB mRNA (PMID 39150890)
- [diethyl phthalate co-treated with Diethylhexyl Phthalate co-treated with diisononyl phthalate co-treated with Dibutyl Phthalate co-treated with diisobutyl phthalate co-treated with butylbenzyl phthalate] affects the expression of EMP2 mRNA (PMID 39150890)
- [diethyl phthalate co-treated with Diethylhexyl Phthalate co-treated with diisononyl phthalate co-treated with Dibutyl Phthalate co-treated with diisobutyl phthalate co-treated with butylbenzyl phthalate] affects the expression of ENC1 mRNA (PMID 39150890)
- [diethyl phthalate co-treated with Diethylhexyl Phthalate co-treated with diisononyl phthalate co-treated with Dibutyl Phthalate co-treated with diisobutyl phthalate co-treated with butylbenzyl phthalate] results in increased expression of EPAS1 mRNA (PMID 40323316)
- [diethyl phthalate co-treated with Diethylhexyl Phthalate co-treated with diisononyl phthalate co-treated with Dibutyl Phthalate co-treated with diisobutyl phthalate co-treated with butylbenzyl phthalate] affects the expression of EPHA4 mRNA (PMID 39150890)
- [diethyl phthalate co-treated with Diethylhexyl Phthalate co-treated with diisononyl phthalate co-treated with Dibutyl Phthalate co-treated with diisobutyl phthalate co-treated with butylbenzyl phthalate] affects the expression of ERMP1 mRNA (PMID 39150890)
- [bisphenol A co-treated with Diethylhexyl Phthalate co-treated with diethyl phthalate co-treated with diisononyl phthalate co-treated with di-n-octyl phthalate co-treated with Dibutyl Phthalate co-treated with butylbenzyl phthalate co-treated with diisodecyl phthalate] results in increased expression of ERN1 mRNA (PMID 37364641)
